Pathway figure: Leveraging single-cell genomics to expand the fungal tree of life
Paper: Leveraging single-cell genomics to expand the fungal tree of life. Steven R. Ahrendt, et al. Nat Microbiol. 2018;3(12):1417-1428. PMC6784888, F4
Text mining of the figure suggests these Homo sapiens genes: AN, CP, PC

Caption: a, Metabolic pathway map with enzymes found in ~70% of ‘free-living’ fungi and absent in at least one of the single-cell fungi shown as a gradient: darker red shades indicate more single-cell species missing the same enzyme in a given pathway. b–f, Certain pathways with a high degree of such common losses: assimilatory sulfate reduction (sulfate to sulfide) (b), thiamine biosynthesis (HMP and TZE to thiamine phosphate) (c), spermidine synthesis (S-adenosylmethionine to spermidine) (d), biotin metabolism (dethiobiotin to biotin (and biotinyl-5′-AMP)) (e), and citrate synthesis (citrate to/from oxaloacetate and acetyl-CoA) (f). APS, adenylyl sulfate; HMP, 4-amino-5-hydroxymethyl-2-methylpyrimidine; HMP-P, HMP phosphate; HMP-PP, HMP diphosphate; PAPS, phosphoadenylyl sulfate; TZE, 5-(2-hydroxyethyl)-4-methylthiazole; TZP, TZE phosphate. The coloured boxes for b–f indicate the presence (solid) or the absence (shaded) of a given enzyme in a genome: Ra, R. allomycis (red); Bh, B. helicus (blue); Cp, C. protostelioides (green); Dc, D. cristalligena (purple); Pc, P. cylindrospora (orange); Ts, T. sphaerospora (yellow); Sp, S. pseudoplumigaleata (brown); Mb, M. bicuspidata (pink).
